Pathway figure: Crosstalk between KTRM and renal cellular networks
Paper: Tissue-resident macrophages and renal diseases: landscapes and treatment directions. Zhuojian Qu, et al. Front Immunol. 2025;16(NA). PMC11994677, F1
Possible Homo sapiens genes, matched automatically to the figure's text: STAT3, MYD88, CSF2, TNF, S100A8, S100A9

Caption: Crosstalk between KTRM and renal cellular networks. KTRMs bind to extracellular matrix proteins of tubular epithelial cells via integrin heterodimers α9β1 and α5β1, monitoring and clearing urinary particles. They also establish contacts with peritubular endothelial cells to monitor and phagocytose circulating immune complexes; when these complexes contain nucleic acids, KTRMs can be activated via the TLR-Myd88 pathway. Additionally, in heart failure, collecting duct epithelial cells induced by transverse aortic constriction (TAC) express S100A8 and S100A9, which promote KTRM activation to produce TNF-α. TNF-α induces renal endothelial cells to generate CSF2, promoting KTRM proliferation. This cardiorenal regulatory network helps maintain homeostasis. KTRMs can also establish connections with other immune cells in the kidney. KTRMs produce IL-15, which activates the IL-15/IL-15R/STAT3 signaling pathway in tissue-resident memory CD8+ T cells, inducing their proliferation and activation, thereby exacerbating lupus nephritis (LN). Tissue-resident Tregs regulate the M2 phenotypic shift of KTRMs to prevent inflammation spread and promote repair. KTRMs also secrete IL-10 to stimulate the differentiation of regulatory T cells. Moreover, the predominant B-1a subpopulation of kidney tissue-resident B cells increases the expression of OXPHOS pathway genes in KTRMs via IL-10 production, promoting their transition to an M2 anti-inflammatory phenotype and inhibiting the production of monocyte-recruiting chemokines (CCL2, CCL3, and CCL4) by KTRMs
